Possible Homo sapiens genes, matched automatically to the figure's text: FASN, CD36, PSPH, GLS, PSAT1, ACSL1, LDHA, PHGDH, GOT2, ACLY

Caption: Metabolic Reprogramming in HCC. HCC cells are characterized by aberrant glycolysis (blue arrows), lipid metabolism (yellow arrows), and amino acid metabolism (gray arrows). In HCC cells, pyruvate generated via glycolysis tends to be converted into lactate by LDHA, rather than entering the mitochondria to participate in the TCA cycle. The synthesis of FAs and cholesterol is enhanced. FAs supply ATP for HCC cells via the FAO pathway. Additionally, FAs contribute to phospholipid synthesis, which are essential components of cell membranes. Glutamine is converted into glutamate by GLS, which then participates in GSH synthesis or is further metabolized to α-KG to enter the TCA cycle. Serine is synthesized from 3-PG of the glycolytic pathway through catalysis by PHGDH, PSAT1 and PSPH. Aspartate is generated from oxaloacetate and glutamate via catalysis by GOT2, a process that occurs within the mitochondria. These metabolic pathways are interconnected and collectively mediate HCC growth, metastasis, and MKI resistance
Paper: Metabolic reprogramming-driven resistance to multi-kinase inhibitors in hepatocellular carcinoma: molecular mechanisms and therapeutic opportunities. Junxin Li, et al. Mol Cancer. 2026;25(NA). PMC12918548, F1
Pathway figure: Metabolic Reprogramming in HCC
